anandamide
organism not stated, Comparative Toxicogenomics Database, MeSH C078814

Anandamide results in increased activity of protein:
- CNR2 (PMID 31901889)
- TRPV1 (PMID 18826653)
- TRPV4 (PMID 22187434)

Anandamide binds to protein:
- CNR1, CNR2 (PMID 18599552)

Interactions in context:
- anandamide binds to and results in increased activity of CNR1 protein (PMID 19002671, 19237169, 19942623)
- anandamide binds to and results in increased activity of CNR2 protein (PMID 19237169)
- FAAH affects the metabolism of anandamide (PMID 12751821)
- FAAH protein results in decreased activity of anandamide (PMID 25933444)
- FAAH protein results in increased degradation of anandamide (PMID 25030704)
- FAAH protein results in increased hydrolysis of anandamide (PMID 17397826, 18096503, 21830831)
- FAAH protein results in increased metabolism of anandamide (PMID 20416378)
- FAAH results in decreased activity of anandamide (PMID 19002671)
- FAAH results in increased hydrolysis of anandamide (PMID 20702753)
- anandamide binds to and results in increased activity of TRPV1 protein (PMID 17900568, 21981454)

Effects on cell and tissue processes:
- [anandamide results in increased activity of CNR2 protein] which affects cellular calcium ion homeostasis, in CHO Cells (PMID 31901889)
- iodopravadoline inhibits the reaction [[anandamide results in increased activity of CNR2 protein] which affects cellular calcium ion homeostasis], in CHO Cells (PMID 31901889)
